Compound: Aminopyrrolnitrin
KEGG compound C21109

[Properties]
Formula: C10H8Cl2N2
Exact mass: 226.0065
Mol weight: 227.09

[Reactions]
Monodechloroaminopyrrolnitrin + FADH2 + Cl- + Oxygen + H+ <=> Aminopyrrolnitrin + FAD + 2 H2O (R11106, EC 1.14.19.-)
Aminopyrrolnitrin + 2 NADPH + 2 Oxygen + 2 H+ <=> Pyrrolnitrin + 2 NADP+ + 2 H2O (R11107, EC 1.14.13.-)

[Pathways]
Staurosporine biosynthesis (map00404)
Metabolic pathways (map01100)
Biosynthesis of secondary metabolites (map01110)

[Modules]
Pyrrolnitrin biosynthesis, tryptophan => pyrrolnitrin (M00790)

[Cross-references]
PubChem: 312642078
